heptadecanoyl-CoA + FAD + H(+) = trans-2-heptadecenoyl-CoA + FADH2
Rhea reaction RHEA:40863

Left side:
- heptadecanoyl-CoA [heptadecanoyl-CoA(4−)]: CHEBI:74307; formula C38H64N7O17P3S, charge -4; SMILES CCCCCCCCCCCCCCCCC(=O)SCCNC(=O)CCNC(=O)[C@H](O)C(C)(C)COP(=O)([O-])OP(=O)([O-])OC[C@H]1O[C@@H](n2cnc3c(N)ncnc32)[C@H](O)[C@@H]1OP(=O)([O-])[O-]
- FAD [FAD(3−)]: CHEBI:57692; formula C27H30N9O15P2, charge -3; SMILES Cc1cc2nc3c(=O)[n-]c(=O)nc-3n(C[C@H](O)[C@H](O)[C@H](O)COP(=O)([O-])OP(=O)([O-])OC[C@H]3O[C@@H](n4cnc5c(N)ncnc54)[C@H](O)[C@@H]3O)c2cc1C
- H(+) [hydron]: CHEBI:15378; formula H, charge 1; SMILES [H+]
Right side:
- trans-2-heptadecenoyl-CoA [trans-2-heptadecenoyl-CoA(4−)]: CHEBI:77551; formula C38H62N7O17P3S, charge -4; SMILES CCCCCCCCCCCCCC/C=C/C(=O)SCCNC(=O)CCNC(=O)[C@H](O)C(C)(C)COP(=O)([O-])OP(=O)([O-])OC[C@H]1O[C@@H](n2cnc3c(N)ncnc32)[C@H](O)[C@@H]1OP(=O)([O-])[O-]
- FADH2 [FADH2(2−)]: CHEBI:58307; formula C27H33N9O15P2, charge -2; SMILES Cc1cc2c(cc1C)N(C[C@H](O)[C@H](O)[C@H](O)COP(=O)([O-])OP(=O)([O-])OC[C@H]1O[C@@H](n3cnc4c(N)ncnc43)[C@H](O)[C@@H]1O)c1[nH]c(=O)[nH]c(=O)c1N2
Reaction SMILES (left to right): CCCCCCCCCCCCCCCCC(=O)SCCNC(=O)CCNC(=O)[C@H](O)C(C)(C)COP(=O)([O-])OP(=O)([O-])OC[C@H]1O[C@@H](N2C=NC3=C2N=CN=C3N)[C@H](O)[C@@H]1OP(=O)([O-])[O-].CC1=CC2=C(C=C1C)N(C[C@H](O)[C@H](O)[C@H](O)COP(=O)([O-])OP(=O)([O-])OC[C@H]1O[C@@H](N3C=NC4=C3N=CN=C4N)[C@H](O)[C@@H]1O)C1=NC(=O)[N-]C(=O)C1=N2.[H+]>>CCCCCCCCCCCCCC/C=C/C(=O)SCCNC(=O)CCNC(=O)[C@H](O)C(C)(C)COP(=O)([O-])OP(=O)([O-])OC[C@H]1O[C@@H](N2C=NC3=C2N=CN=C3N)[C@H](O)[C@@H]1OP(=O)([O-])[O-].CC1=CC2=C(C=C1C)N(C[C@H](O)[C@H](O)[C@H](O)COP(=O)([O-])OP(=O)([O-])OC[C@H]1O[C@@H](N3C=NC4=C3N=CN=C4N)[C@H](O)[C@@H]1O)C1=C(N2)C(=O)NC(=O)N1
Status: approved, chemically balanced.

Literature: PMID:16020546
